# ACO2 (aconitase 2)

Organism: Homo sapiens
Source: PhosphoSitePlus regulatory sites

Modified sites with a known effect (1):
- K258 acetylation: VAGILTVkGGTGAIV | domain Aconitase | function: enzymatic activity, induced | process: transcription, inhibited | note: K258 acetylation of ACO2 is important for its optimal enzyme activity and function in prostate cancer cells: AR and its coregulator SRC-2 repress SIRT3 expression and maintain high levels of acetylated K258. | PMID 33115805

Protein type: Carbohydrate Metabolism - citrate (TCA) cycle; Carbohydrate Metabolism - glyoxylate and dicarboxylate; EC 4.2.1.3; Lyase; Mitochondrial
UniProt: Q99798
